Valine, leucine and isoleucine degradation (pathway)

ModelSEED model template for Gram-positive bacteria, version 7. Each reaction is followed by the functional roles that bring it into a model.

H2O + NAD + L-Leucine <=> NADH + NH3 + H+ + 4MOP (rxn00804; conditional)
  requires: Leucine dehydrogenase (EC 1.4.1.9) OR Branched-chain amino acid dehydrogenase [deaminating] (EC 1.4.1.9)(EC 1.4.1.23)
TPP + H+ + 4MOP => CO2 + 3-Methyl-1-hydroxybutyl-TPP (rxn07432; conditional)
  requires: Branched-chain alpha-keto acid dehydrogenase, E1 component, beta subunit (EC 1.2.4.4) AND Branched-chain alpha-keto acid dehydrogenase, E1 component, alpha subunit (EC 1.2.4.4)
Lipoamide + 3-Methyl-1-hydroxybutyl-TPP <=> TPP + S-(3-Methylbutanoyl)-dihydrolipoamide-E (rxn07433; conditional)
  requires: Branched-chain alpha-keto acid dehydrogenase, E1 component, beta subunit (EC 1.2.4.4) AND Branched-chain alpha-keto acid dehydrogenase, E1 component, alpha subunit (EC 1.2.4.4)
TPP + H+ + 3-Methyl-2-oxobutanoate => CO2 + 2-Methyl-1-hydroxypropyl-TPP (rxn07430; conditional)
  requires: Branched-chain alpha-keto acid dehydrogenase, E1 component, beta subunit (EC 1.2.4.4) AND Branched-chain alpha-keto acid dehydrogenase, E1 component, alpha subunit (EC 1.2.4.4)
Lipoamide + 2-Methyl-1-hydroxypropyl-TPP <=> TPP + S-(2-Methylpropionyl)-dihydrolipoamide (rxn07431; conditional)
  requires: Branched-chain alpha-keto acid dehydrogenase, E1 component, beta subunit (EC 1.2.4.4) AND Branched-chain alpha-keto acid dehydrogenase, E1 component, alpha subunit (EC 1.2.4.4)
TPP + H+ + 3MOP => CO2 + 2-Methyl-1-hydroxybutyl-TPP (rxn07434; conditional)
  requires: Branched-chain alpha-keto acid dehydrogenase, E1 component, beta subunit (EC 1.2.4.4) AND Branched-chain alpha-keto acid dehydrogenase, E1 component, alpha subunit (EC 1.2.4.4)
Lipoamide + 2-Methyl-1-hydroxybutyl-TPP <=> TPP + S-(2-Methylbutanoyl)-dihydrolipoamide-E (rxn07435; conditional)
  requires: Branched-chain alpha-keto acid dehydrogenase, E1 component, beta subunit (EC 1.2.4.4) AND Branched-chain alpha-keto acid dehydrogenase, E1 component, alpha subunit (EC 1.2.4.4)
2-Oxoglutarate + L-Leucine <=> L-Glutamate + 4MOP (rxn00806; conditional)
  requires: Branched-chain amino acid aminotransferase (EC 2.6.1.42)
2-Oxoglutarate + L-Valine <=> L-Glutamate + 3-Methyl-2-oxobutanoate (rxn00903; conditional)
  requires: Branched-chain amino acid aminotransferase (EC 2.6.1.42)
H2O + NAD + L-Valine <=> NADH + NH3 + H+ + 3-Methyl-2-oxobutanoate (rxn01045; conditional)
  requires: Branched-chain amino acid dehydrogenase [deaminating] (EC 1.4.1.9)(EC 1.4.1.23)
L-Leucine <=> L-beta-Leucine (rxn00807; conditional)
H2O + NAD + L-beta-Leucine <=> NADH + NH3 + H+ + beta-Ketoisocaproate (rxn02783; conditional)
H2O + O2 + L-Isoleucine => NH3 + H2O2 + 3MOP (rxn01574; conditional)
CoA + 3MOP + 2 Oxidizedferredoxin => CO2 + H+ + 2-Methylbutyryl-CoA + 2 Reducedferredoxin (rxn14109; conditional)
  requires: Ketoisovalerate oxidoreductase subunit VorG (EC 1.2.7.7) AND Ketoisovalerate oxidoreductase subunit VorC (EC 1.2.7.7) AND Ketoisovalerate oxidoreductase subunit VorD (EC 1.2.7.7) AND Ketoisovalerate oxidoreductase subunit VorA (EC 1.2.7.7) AND Ketoisovalerate oxidoreductase subunit VorB (EC 1.2.7.7)
Dihydrolipoamide + 2-Methylbutyryl-CoA <=> CoA + S-(2-Methylbutanoyl)-dihydrolipoamide-E (rxn06335; conditional)
  requires: Dihydrolipoamide acyltransferase component of branched-chain alpha-keto acid dehydrogenase complex (EC 2.3.1.168) OR Lipoamide acyltransferase component of branched-chain alpha-keto acid dehydrogenase complex (EC 2.3.1.-)
2-Oxoglutarate + L-Isoleucine <=> L-Glutamate + 3MOP (rxn01575; conditional)
  requires: Branched-chain amino acid aminotransferase (EC 2.6.1.42)
2-Oxoglutarate + L-3-Amino-isobutyrate <=> L-Glutamate + 3-Oxo-2-methylpropanoate (rxn02926; conditional)
H2O + NAD + 3-Oxo-2-methylpropanoate <=> NADH + 2 H+ + Methylmalonate (rxn02729; conditional)
Dihydrolipoamide + Isobutyryl-CoA <=> CoA + S-(2-Methylpropionyl)-dihydrolipoamide (rxn01925; conditional)
  requires: Dihydrolipoamide acyltransferase component of branched-chain alpha-keto acid dehydrogenase complex (EC 2.3.1.168)
3-Hydroxyisovaleryl-CoA <=> H2O + H+ + Dimethylacryloyl-CoA (rxn02888; conditional)
FADH2 + Dimethylacryloyl-CoA => FAD + H+ + Isovaleryl-CoA (rxn02866; conditional)
  requires: Isovaleryl-CoA dehydrogenase (EC 1.3.99.10) OR Isovaleryl-CoA dehydrogenase (EC 1.3.8.4)
Dihydrolipoamide + Isovaleryl-CoA <=> CoA + S-(3-Methylbutanoyl)-dihydrolipoamide-E (rxn06586; conditional)
  requires: Dihydrolipoamide acyltransferase component of branched-chain alpha-keto acid dehydrogenase complex (EC 2.3.1.168)
NAD + 2-methyl-3-hydroxy-butyryl-CoA <=> NADH + H+ + 2-Methylacetoacetyl-CoA (rxn02933; conditional)
  requires: Enoyl-CoA hydratase [isoleucine degradation] (EC 4.2.1.17) AND 3-hydroxyacyl-CoA dehydrogenase (EC 1.1.1.35)
Acetyl-CoA + Propionyl-CoA <=> CoA + 2-Methylacetoacetyl-CoA (rxn00676; conditional)
  requires: 3-ketoacyl-CoA thiolase (EC 2.3.1.16) OR 3-ketoacyl-CoA thiolase [fadN-fadA-fadE operon] (EC 2.3.1.16) OR 3-ketoacyl-CoA thiolase 2 [fadN-fadA-fadE operon] (EC 2.3.1.16)
2-methyl-3-hydroxy-butyryl-CoA <=> H2O + Tiglyl-CoA (rxn02934; conditional)
  requires: Enoyl-CoA hydratase (EC 4.2.1.17) OR Enoyl-CoA hydratase [isoleucine degradation] (EC 4.2.1.17)
H2O + Methacrylyl-CoA <=> (S)-3-Hydroxyisobutyryl-CoA (rxn02949; conditional)
  requires: Enoyl-CoA hydratase [valine degradation] (EC 4.2.1.17) OR Enoyl-CoA hydratase (EC 4.2.1.17)
H2O + (S)-3-Hydroxyisobutyryl-CoA => CoA + H+ + 3-Hydroxyisobutyrate (rxn03433; conditional)
  requires: 3-hydroxyisobutyryl-CoA hydrolase (EC 3.1.2.4)
Succinyl-CoA + Acetoacetate <=> Succinate + Acetoacetyl-CoA (rxn00290; conditional)
  requires: Succinyl-CoA:3-ketoacid-coenzyme A transferase subunit A (EC 2.8.3.5) AND Succinyl-CoA:3-ketoacid-coenzyme A transferase subunit B (EC 2.8.3.5)
H2O + Acetyl-CoA + Acetoacetyl-CoA => CoA + H+ + HMG-CoA (rxn01454; conditional)
  requires: Hydroxymethylglutaryl-CoA synthase (EC 2.3.3.10) OR Hydroxymethylglutaryl-CoA synthase (EC 2.3.3.10) / conserved protein associated with acetyl-CoA C-acyltransferase and HMGCo
HMG-CoA <=> Acetyl-CoA + Acetoacetate (rxn00991; conditional)
  requires: Hydroxymethylglutaryl-CoA lyase (EC 4.1.3.4)
HMG-CoA <=> H2O + 3-Methylglutaconyl-CoA (rxn01504; conditional)
  requires: Methylglutaconyl-CoA hydratase (EC 4.2.1.18)
ATP + H2CO3 + Dimethylacryloyl-CoA => ADP + Phosphate + H+ + 3-Methylglutaconyl-CoA (rxn02889; conditional)
  requires: Methylcrotonyl-CoA carboxylase biotin-containing subunit (EC 6.4.1.4) OR Methylcrotonyl-CoA carboxylase carboxyl transferase subunit (EC 6.4.1.4)
L-Alanine + 3-Oxo-2-methylpropanoate <=> Pyruvate + L-3-Amino-isobutyrate (rxn02925; conditional)
  requires: Omega-amino acid--pyruvate aminotransferase (EC 2.6.1.18)
H2O + O2 + 3-Oxo-2-methylpropanoate => H2O2 + H+ + Methylmalonate (rxn11475; conditional)